Ortholog: transmembrane protease serine 4
KEGG ortholog K09635
Symbol: TMPRSS4
EC: 3.4.21.-

[Pathways]
* Influenza A (map05164)

[Functional classification]
* KEGG Orthology (KO) > Brite Hierarchies > Protein families: metabolism > Peptidases and inhibitors
* Peptidases and inhibitors > Serine peptidases > Family S1: chymotrypsin family

[Genes in model organisms]
* Homo sapiens (human): TMPRSS4
* Mus musculus (house mouse): Tmprss4
* Rattus norvegicus (rat): Tmprss4
* Danio rerio (zebrafish): tmprss4b, tmprss4a

[References]
* Wallrapp C et al. A novel transmembrane serine protease (TMPRSS3) overexpressed in pancreatic cancer. Cancer Res 60:2602-6 (2000) PMID:10825129
* Passero CJ et al. TMPRSS4-dependent activation of the epithelial sodium channel requires cleavage of the gamma-subunit distal to the furin cleavage site. Am J Physiol Renal Physiol 302:F1-8 (2012) PMID:21993886
